Organism: Caenorhabditis elegans
Assembly: Heterodimer

Components:
- syg-1 (Synaptogenesis protein syg-1, UniProt B1Q236), 1 copy
- syg-2 (Synaptogenesis protein syg-2, UniProt Q9U3P2), 1 copy

PDB structures: 4ofy
Evidence: physical interaction evidence used in manual assertion (ECO:0000353); intact:EBI-9211200
References: PMID 24485456

Complex: syg-1-syg-2 cell adhesion complex
Complex Portal accession: CPX-2973
Also called: SYG-1-SYG-2 complex

Multi-purpose cell adhesion molecule (CAM) complex. Role in synaptogenesis in mediating adhesion between guidepost vulval epithelial cells and the axon of the hermaphrodite-specific neurons.

Gene Ontology: protein complex involved in cell adhesion (GO:0098636); synapse assembly (GO:0007416); cell-cell adhesion (GO:0098609); synaptic membrane (GO:0097060)